CARM1 (coactivator-associated arginine methyltransferase 1)
Signalling relations curated in SPIKE. Organism: Homo sapiens.

Upstream: CSNK1A1 inhibits (-) CARM1 by phosphorylation [Bidere 2009, PMID 19118383]
Downstream: CARM1 activates (+) H3 by methylation, acting on H3C7 [Bauer 2002, PMID 11751582]
Downstream: CARM1 activates (+) NFkB, acting on RELB [Covic 2005, PMID 15616592]
Downstream: CARM1 activates (+) PPARG by physical interaction [Yadav 2008, PMID 18188184]
Interacts with: HNRNPK (IP) [PMID 19101556]; PPARG (CHIP) [PMID 18188184]; NFkB [PMID 15616592]; NCOA3 (CHIP) [PMID 15383283]; NRIP1 (IP) [PMID 17053781]; UBE2D4 (Y2H) [PMID 19549727]; SRCAP (IP) [PMID 14500758]; EP300 [PMID 15616592]